Curated chemical-gene interactions, Comparative Toxicogenomics Database
Organism: Homo sapiens

The compound results in decreased activity of protein:
- FURIN, TIMP2 (PMID 15632106)
- MAPK1, MAPK3 (PMID 27117977)

The compound results in decreased secretion of protein:
- AREG, TGFA (PMID 27117977)

Interactions in context:
- the compound inhibits the reaction [pervanadate results in increased cleavage of AREG protein] (PMID 9685416)
- the compound inhibits the reaction [Tetrachlorodibenzodioxin results in increased secretion of AREG protein] (PMID 27117977)
- the compound inhibits the reaction [pervanadate results in increased cleavage of ERBB4 protein] (PMID 9685416)
- the compound inhibits the reaction [Tetrachlorodibenzodioxin results in increased secretion of EREG protein] (PMID 27117977)
- the compound inhibits the reaction [NTS protein results in increased phosphorylation of and results in increased activity of MAPK1 protein] (PMID 15247267)
- the compound inhibits the reaction [TAC1 protein results in increased phosphorylation of and results in increased activity of MAPK1 protein] (PMID 15319441)
- the compound inhibits the reaction [Tetrachlorodibenzodioxin results in increased activity of MAPK1 protein] (PMID 27117977)
- the compound inhibits the reaction [NTS protein results in increased phosphorylation of and results in increased activity of MAPK3 protein] (PMID 15247267)
- the compound inhibits the reaction [TAC1 protein results in increased phosphorylation of and results in increased activity of MAPK3 protein] (PMID 15319441)
- the compound inhibits the reaction [Tetrachlorodibenzodioxin results in increased activity of MAPK3 protein] (PMID 27117977)
- the compound inhibits the reaction [TAC1 protein results in increased secretion of TGFA protein] (PMID 15319441)
- the compound inhibits the reaction [Tetrachlorodibenzodioxin results in increased secretion of TGFA protein] (PMID 27117977)
- the compound inhibits the reaction [tributyltin results in increased secretion of TNF protein] (PMID 29532501)

Compound: batimastat (MeSH C080985)
